Mitochondrial nucleoid associated proteins
Organism: Homo sapiens
Source: HGNC, mainclass

Members (15):
- ATAD3A, ATAD3B, ATAD3C, CLPX, HSPD1, LONP1, LRPPRC, MTERF1, MTNAP1, PHB1, PHB2, SSBP1, TOP1MT, TWNK, UQCC2